Kowald2006_SOD (BioModels BIOMD0000000108)

Organism: cellular organisms
Publication: PMID 16085106
Annotated as: GO:0004784, GO:0090322

This model is according to the paper from Axel Kowald Alternative pathways as mechanism for the negative effects associated with overexpression of superoxide dismutase.
Reactions from 1 to 17 are listed in the paper, note that for clarity species whose concentrations are assumed to be constant (e.g.water, oxygen,protons, metal ions) are omitted from the diagram. In the paper, v16 is a fast reaction, but we do not use fast reaction in the model.
Figure2 has been reproduced by both SBMLodeSolver and Copasi4.0.20(development) . Figure 3 has been obtained with Copasi4.0.20(development) using parameter scan.
The steady-state of [LOO*] a little bit lower than showed on the paper, I guess it may be the simulation method used in the paper use fast reaction and also the reaction (5) listed on Page 831 on the paper is slightly different from equation (2) on Page 832. The rest of them are the quite the same.

Compartments: cell (size 1) GO:0005623

Species
- O2*-: symbol species_0000001; initial 0; CHEBI:18421; KEGG C00704
- Cu(II)ZnSOD: symbol species_0000002; initial 5e-06; InterPro IPR001424
- H2O2: symbol species_0000006; initial 0; CHEBI:16240; KEGG C00027
- LOO*: symbol species_0000007; initial 0
- HO*: symbol species_0000008; initial 0; CHEBI:29191
- LOOH: symbol species_0000009; initial 0; KEGG C01025; CHEBI:61051
- L*: symbol species_0000011; initial 0; CHEBI:18059
- SODtotal: symbol species_0000016; initial 1e-05; fixed; InterPro IPR001424
- Cat: symbol species_0000017; initial 1e-05; fixed; InterPro IPR002226

Reactions
1. v1: (nothing) => O2*-
   rate = compartment_0000001 * k1
   GO:0042554
2. v2: O2*- + Cu(II)ZnSOD => (nothing)
   rate = compartment_0000001 * k2 * species_0000001 * species_0000002
   GO:0004784
3. v3: O2*- => H2O2 + Cu(II)ZnSOD
   rate = compartment_0000001 * k3 * species_0000001 * Cu_I_ZnSOD
   GO:0004784, EC 1.15.1.2, KEGG R05743
4. v4: O2*- + LOO* => LOOH
   rate = compartment_0000001 * k4 * species_0000001 * species_0000007
5. v5: O2*- + H2O2 => 2 HO*
   rate = compartment_0000001 * k5 * species_0000001 * species_0000006
6. v6: H2O2 => 2 HO*
   modifier: Cu(II)ZnSOD (raises the rate)
   rate = compartment_0000001 * k6 * species_0000006 * species_0000002
7. v7: H2O2 => (nothing)
   modifier: Cat (raises the rate)
   rate = compartment_0000001 * k7 * species_0000006 * species_0000017
   EC 1.11.1.6, GO:0004096
8. v9: HO* => (nothing)
   rate = compartment_0000001 * k9 * species_0000008
   GO:0044248
9. v10: (nothing) => L* + H2O2
   rate = compartment_0000001 * k10 * HO2star
10. v11: HO* => L*
   rate = compartment_0000001 * k11 * species_0000008
11. v12: LOOH => (nothing)
   rate = compartment_0000001 * k12 * species_0000009
12. v13a: (nothing) => Cu(II)ZnSOD
   rate = compartment_0000001 * k13a * Cu_I_ZnSOD
   GO:0009055
13. v13b: Cu(II)ZnSOD => (nothing)
   rate = compartment_0000001 * k13b * species_0000002
   GO:0009055
14. v17: L* => LOO*
   rate = compartment_0000001 * k17 * species_0000011
15. v18: LOO* => L* + LOOH
   rate = compartment_0000001 * k18 * species_0000007
16. v19: 2 LOO* => (nothing)
   rate = compartment_0000001 * k19 * species_0000007^2
17. v16: O2*- => (nothing)
   rate = k10 * HO2star * compartment_0000001
   Reaction16 showed in the paper is a fast equilibrium reaction. HO2* =" H+" + "O2*-". So in the equation (1) in the paper, you will see there is one item k10*"HO2*" . However, most simulation software does not support fast reaction yet, so curator creat this fake v16 reaction in order to make the final ODE correct.

Rules and equations
- HO2star = species_0000001 / 100
- Cu_I_ZnSOD = species_0000016 - species_0000002

Parameters
k1 = 6.6e-07; k2 = 1.6e+09; k3 = 1.6e+09; k4 = 100000; k5 = 20000; k6 = 1; k7 = 3.4e+07; k9 = 1e+06; k10 = 1000; k11 = 2.5e+08; k12 = 0.38; k13a = 0.0087
k13b = 0.0087; k17 = 30000; k18 = 7; k19 = 88000